Organism: Homo sapiens
Source: DisGeNet, disease

Members (7):
- CREB1, GRIA1, GRIN2A, MMP9, NOS1, OPRL1, OPRM1

Category: Morphine Dependence